MNXR156185: 17Beta-Estradiol 3-Glucosiduronic Acid Transport by ABCa8

Reaction: 17beta-estradiol 3-O-(beta-D-glucuronate) [side 1] + H(+) [side 1] + ADP [side 1] + phosphate [side 1] = 17beta-estradiol 3-O-(beta-D-glucuronate) [side 2] + ATP [side 1] + H2O [side 1]
Mass and charge balanced. Transport between compartments.
Compounds:
- 17beta-estradiol 3-O-(beta-D-glucuronate) (MNXM1363992; chebi:136641), C24H31O8, charge -1, SMILES C[C@]12CC[C@@H]3C4=C(C=C(O[C@@H]5O[C@H](C(=O)[O-])[C@@H](O)[C@H](O)[C@H]5O)C=C4)CC[C@H]3[C@@H]1CC[C@@H]2O
- H(+) (MNXM1; mnx:PROTON), H, charge 1, SMILES [H+]
- ADP (MNXM40333; chebi:456216), C10H12N5O10P2, charge -3, SMILES NC1=NC=NC2=C1N=CN2[C@@H]1O[C@H](COP(=O)([O-])OP(=O)([O-])[O-])[C@@H](O)[C@H]1O
- phosphate (MNXM9; chebi:43474), HO4P, charge -2, SMILES [H]OP(=O)([O-])[O-]
- ATP (MNXM3; chebi:30616), C10H12N5O13P3, charge -4, SMILES NC1=NC=NC2=C1N=CN2[C@@H]1O[C@H](COP(=O)([O-])OP(=O)([O-])OP(=O)([O-])[O-])[C@@H](O)[C@H]1O
- H2O (WATER; mnx:WATER), H2O, charge 0, SMILES [H]O[H]

The same reaction in each source database:
- BiGG ESTRAABCtc (17Beta-Estradiol 3-Glucosiduronic Acid Transport by ABCa8): ADP C10H12N5O10P2 [cytosol] + H+ [cytosol] + Phosphate [cytosol] + 17beta-estradiol 3-glucosiduronic acid [cytosol] = ATP C10H12N5O13P3 [cytosol] + H2O H2O [cytosol] + 17beta-estradiol 3-glucosiduronic acid [extracellular]
- VMH ESTRAABCtc: Water [cytosol] + ATP [cytosol] + 17beta-estradiol 3-glucosiduronic acid [extracellular] => h [cytosol] + ADP [cytosol] + hydrogenphosphate [cytosol] + 17beta-estradiol 3-glucosiduronic acid [cytosol]
